Organism: Mus musculus
Source: CORUM 5.0

Subunits:
Fscn2
Hcn1
Hcn2

Complex: Hcn1-Hcn2-Fscn2 complex